# Trim28 (tripartite motif-containing 28)

Organism: Mus musculus
Source: TRRUST v2
Content: regulatory links found by sentence-based text mining and checked by hand

Repressed targets (1):
- Hbb-y (hemoglobin Y, beta-like embryonic chain): PMID 23291531

Targets, direction not stated (3):
- Myc (Myc proto-oncogene, bHLH transcription factor): PMID 19339689
- Sox9 (SRY (sex determining region Y)-box 9): PMID 23519980
- Zfx (zinc finger protein X-linked): PMID 19339689
